MAPK8: innate immunity interactions
Curated in InnateDB. Organism: Homo sapiens.

AIMP1 interacts with MAPK8 (phosphorylation reaction). in-gel kinase assay, PMID 20510162
AKT2 physically interacts with MAPK8 (physical interaction). anti tag coimmunoprecipitation, kidney cell line, PMID 12697749
ATF2 physically interacts with MAPK8 (physical interaction). gst pull down, PMID 8654373; enzymatic study, PMID 11279118; enzymatic study, PMID 9207092; enzymatic study, PMID 12958075; pull down, PMID 7535770; enzymatic study, PMID 12874243; enzymatic study, PMID 9399639; enzymatic study, PMID 12804775; enzymatic study, PMID 9162092; enzymatic study, PMID 21444723; enzymatic study, PMID 8654373; two hybrid, PMID 17875713; unspecified method, PMID 15750624
CDKN1C physically interacts with MAPK8 (physical interaction). coimmunoprecipitation, epithelial cell, cervical cancer cell line, PMID 12963725; gst pull down, PMID 12963725
CDKN2A physically interacts with MAPK8 (physical interaction). anti tag coimmunoprecipitation, melanoma cell line, PMID 16007099; gst pull down, PMID 16007099; two hybrid, PMID 16007099; pull down, PMID 16007099
CTNNB1 interacts with MAPK8 (physical association). anti tag coimmunoprecipitation, epithelial cell, embryonic kidney cell line, PMID 19667122; affinity chromatography technology, PMID 19667122
Cleavage reaction involving CASP3 and MAPK8 (cleavage; CASP3 as enzyme, MAPK8 as enzyme target). cleavage reaction, PMID 12821118
Complex of 3 interactors (physical association). coimmunoprecipitation, synovial cell, synovial fibroblast, PMID 13130464
Complex of 3 interactors (physical association). gst pull down, fibroblast, kidney cell line, PMID 10713157
Complex of 3 interactors (physical association). gst pull down, kidney cell line, PMID 12917434
Complex of 3 interactors (physical association; JUN as transcription factor, SELE as promoter; SELE dna). affinity chromatography technology, endothelial cell, umbilical vein endothelial cell line, PMID 9006914
DUSP16 physically interacts with MAPK8 (physical interaction). anti tag coimmunoprecipitation, fibroblast, kidney, PMID 11489891; anti tag coimmunoprecipitation, fibroblast, kidney cell line, PMID 11359773
GEMIN5 physically interacts with MAPK8 (physical interaction). coimmunoprecipitation, kidney cell line, PMID 17541429; gst pull down, PMID 17541429; pull down, PMID 17541429
HSF1 physically interacts with MAPK8 (physical interaction). anti tag western blot, epithelial cell of lung, non-small cell lung cancer cell, PMID 10747973; pull down, PMID 10747973
JUN physically interacts with MAPK8 (physical interaction). gst pull down, PMID 8654373; biophysical, PMID 8137421; protein kinase assay, PMID 18003900; enzymatic study, PMID 16740711; pull down, PMID 16983342; enzymatic study, PMID 8586671; two hybrid, PMID 8621542; pull down, PMID 12052834; pull down, PMID 8586671; pull down, PMID 11479302; enzymatic study, PMID 14633987; enzymatic study, PMID 9207092; enzymatic study, PMID 9774977; pull down, PMID 10419510; enzymatic study, PMID 10419510; pull down, PMID 8137421; enzymatic study, PMID 8137421; affinity chromatography technology, PMID 12167088; enzymatic study, PMID 19270716; enzymatic study, PMID 9692890; enzymatic study, PMID 16157600; enzymatic study, PMID 15958389; enzymatic study, PMID 14572659; enzymatic study, PMID 14701799; enzymatic study, PMID 18922473; enzymatic study, PMID 15299005; enzymatic study, PMID 12185592; enzymatic study, PMID 9575168; enzymatic study, PMID 19527717; enzymatic study, PMID 11108663; enzymatic study, PMID 14517282; enzymatic study, PMID 20732415; enzymatic study, PMID 12228228; enzymatic study, PMID 16434970; enzymatic study, PMID 14612408; enzymatic study, PMID 9808624; enzymatic study, PMID 16533805; enzymatic study, PMID 12963725; enzymatic study, PMID 15749833; enzymatic study, PMID 22110360; enzymatic study, PMID 20133937; enzymatic study, PMID 15590691; enzymatic study, PMID 22327296; enzymatic study, PMID 10962563; enzymatic study, PMID 18957422; pull down, PMID 22327296; two hybrid, PMID 17875713; enzymatic study, PMID 19910486; enzymatic study, PMID 11278395; pull down, PMID 8001819; pull down, PMID 8654373; enzymatic study, PMID 12697749; enzymatic study, PMID 15677475; enzymatic study, PMID 8654373; enzymatic study, PMID 16166642; enzymatic study, PMID 8846788; enzymatic study, PMID 17363973; pull down, PMID 16007099; enzymatic study, PMID 16549498; enzymatic study, PMID 16007099; enzymatic study, PMID 16824735; enzymatic study, PMID 8001819; enzymatic study, PMID 10747973; enzymatic study, PMID 13130464; enzymatic study, PMID 16291755; enzymatic study, PMID 17189706; enzymatic study, PMID 11907583; enzymatic study, PMID 18003900; enzymatic study, PMID 23816567; affinity chromatography technology, PMID 16007099; unspecified method, PMID 16061178; unspecified method, PMID 9374537; unspecified method, PMID 9020136
MAPK8 interacts with DUSP1 (physical association). two hybrid, PMID 11278799; affinity chromatography technology, PMID 11278799
MAPK8 interacts with DUSP10 (physical association). anti tag coimmunoprecipitation, kidney cell line, PMID 16166642; gst pull down, PMID 16166642; enzymatic study, PMID 10391943; two hybrid, PMID 10391943; pull down, PMID 16166642
MAPK8 interacts with DUSP16 (physical association). anti tag coimmunoprecipitation, PMID 11489891; affinity chromatography technology, PMID 11489891
MAPK8 interacts with IKBKAP (physical association). anti bait coimmunoprecipitation, breast, PMID 12058026; affinity chromatography technology, PMID 12058026
MAPK8 interacts with MYT1 (physical association). anti tag coimmunoprecipitation, epithelial cell, embryonic kidney cell line, PMID 19204086
MAPK8 interacts with SNCG (physical association). anti bait coimmunoprecipitation, ovary cancer cell line, PMID 12121974; affinity chromatography technology, PMID 12121974
MAPK8 physically interacts with Apbb2 (physical interaction). gst pull down, neuroblast, neuroblastoma cell line, PMID 15629131
MAPK8 physically interacts with ELK1 (physical interaction). gst pull down, PMID 8654373; enzymatic study, PMID 8586671; enzymatic study, PMID 8654373; enzymatic study, PMID 8846788; two hybrid, PMID 17875713; unspecified method, PMID 9020136; unspecified method, PMID 9235954
MAPK8 physically interacts with IKBKAP (physical interaction). two hybrid, PMID 12058026; enzymatic study, PMID 12058026; pull down, PMID 12058026
MAPK8 physically interacts with Jkamp (physical interaction). anti tag coimmunoprecipitation, kidney cell line, PMID 16166642; gst pull down, PMID 16166642
MAPK8 physically interacts with MAP2K4 (physical interaction). pull down, PMID 16533805; gst pull down, PMID 12788955; gst pull down, fibroblast, kidney cell line, PMID 10713157; pull down, PMID 11707464; enzymatic study, PMID 11279118; pull down, PMID 12391307; enzymatic study, PMID 9162092; pull down, PMID 9808624; unspecified method, PMID 16533805; enzymatic study, PMID 12788955; pull down, PMID 12788955; unspecified method, PMID 12659851
MAPK8 physically interacts with MAP2K7 (physical interaction). gst pull down, fibroblast, kidney cell line, PMID 10713157; enzymatic study, PMID 9207092; enzymatic study, PMID 16533805; unspecified method, PMID 16533805; pull down, PMID 16533805; enzymatic study, PMID 12821118; enzymatic study, PMID 24975362; unspecified method, PMID 12659851
MAPK8 physically interacts with MAP3K7 (physical interaction). anti tag coimmunoprecipitation, kidney cell line, PMID 11865055; pull down, PMID 11865055
MAPK8 physically interacts with MAPKAP1 (physical interaction). anti tag coimmunoprecipitation, B cell, Burkitt lymphoma cell line, PMID 15722200; gst pull down, B cell, Burkitt lymphoma cell line, PMID 15722200; pull down, PMID 15722200
MAPK8 physically interacts with SERPINB3 (physical interaction). antibody array, squamous epithelial cell, oral squamous cell carcinoma cell line, PMID 16549498; pull down, PMID 16549498
MAPK8 physically interacts with SERPINB4 (physical interaction). antibody array, squamous epithelial cell, oral squamous cell carcinoma cell line, PMID 16549498; coimmunoprecipitation, keratinocyte, keratinocyte cell line, PMID 16549498; pull down, PMID 16549498
MAPK8 physically interacts with Wwox (physical interaction). two hybrid, PMID 12514174
MAPK8IP1 physically interacts with MAPK8 (physical interaction). anti tag coimmunoprecipitation, epithelial cell, prostate cancer cell line, PMID 15998799; unspecified method, PMID 16533805
NFATC4 physically interacts with MAPK8 (physical interaction). anti tag coimmunoprecipitation, kidney cell line, PMID 17875713; enzymatic study, PMID 17875713; two hybrid, PMID 17875713
NFE2 interacts with MAPK8 (physical association). affinity chromatography technology, epithelial cell, embryonic kidney cell line, PMID 19966288
Phosphorylation of MCL1 by MAPK8 (phosphorylation; MAPK8 as enzyme, MCL1 as enzyme target). in-gel kinase assay, kidney cell line, PMID 17670986
Phosphorylation of ELK4 by MAPK8 (phosphorylation; MAPK8 as enzyme, ELK4 as enzyme target). in-gel kinase assay, epithelial cell, kidney cell line, PMID 9020136
Phosphorylation of APP by MAPK8 (phosphorylation; MAPK8 as enzyme, APP as enzyme target). protein kinase assay, kidney cell line, PMID 12917434
Phosphorylation of Rps6kb1 by MAPK8 (phosphorylation reaction; MAPK8 as enzyme, Rps6kb1 as enzyme target). protein kinase assay, epidermal cell, PMID 11279232
Phosphorylation of Stat3 by MAPK8 (phosphorylation; MAPK8 as enzyme, Stat3 as enzyme target). in-gel kinase assay, fibroblast, kidney, PMID 10521505
Phosphorylation of CTNNB1 by MAPK8 (phosphorylation reaction; MAPK8 as enzyme, CTNNB1 as enzyme target). protein kinase assay, PMID 19667122
Phosphorylation of NFE2 by MAPK8 (phosphorylation reaction; NFE2 as enzyme target, MAPK8 as enzyme). in-gel kinase assay, PMID 19966288
Phosphorylation of NFATC4 by MAPK8 (phosphorylation; MAPK8 as enzyme, NFATC4 as enzyme target). in-gel kinase assay, PMID 17875713
Phosphorylation of HSF1 by MAPK8 (phosphorylation; MAPK8 as enzyme, HSF1 as enzyme target). in-gel kinase assay, epithelial cell, cervical cancer cell line, PMID 10747973
Phosphorylation of BCL2 by MAPK8 (phosphorylation reaction; MAPK8 as enzyme, BCL2 as enzyme target). in-gel kinase assay, PMID 15733859; experimental interaction detection, PMID 15733859
Phosphorylation of BMF by MAPK8 (phosphorylation; MAPK8 as enzyme, BMF as enzyme target). in-gel kinase assay, PMID 12591950
Phosphorylation of ELK1 by MAPK8 (phosphorylation; MAPK8 as enzyme, ELK1 as enzyme target). in-gel kinase assay, epithelial cell, cervical cancer cell line, PMID 8846788; in-gel kinase assay, ovary cell line, PMID 8654373
Phosphorylation of IRF3 by MAPK8 (phosphorylation reaction; MAPK8 as enzyme, IRF3 as enzyme target). in-gel kinase assay, kidney cell line, PMID 19153595
Phosphorylation of BCL2L1 by MAPK8 (phosphorylation reaction; MAPK8 as enzyme, BCL2L1 as enzyme target). in-gel kinase assay, PMID 15733859; experimental interaction detection, PMID 15733859
Phosphorylation of BCL2L11 by MAPK8 (phosphorylation; MAPK8 as enzyme, BCL2L11 as enzyme target). in-gel kinase assay, PMID 12591950
Phosphorylation of MAPK8 by Map2k7 (phosphorylation; Map2k7 as enzyme, MAPK8 as enzyme target). in-gel kinase assay, PMID 9207092
Phosphorylation of MAPK8 by MAP2K7 (phosphorylation; MAP2K7 as enzyme, MAPK8 as enzyme target). protein kinase assay, PMID 12821118
Phosphorylation of MAPK8 by MAP2K4 (phosphorylation; MAP2K4 as enzyme, MAPK8 as enzyme target). protein kinase assay, epithelial cell, prostate cancer cell line, PMID 15998799
Phosphorylation of ATF2 by MAPK8 (phosphorylation; MAPK8 as enzyme, ATF2 as enzyme target). in-gel kinase assay, ovary cell line, PMID 8654373
Phosphorylation of IKBKAP by MAPK8 (phosphorylation reaction; MAPK8 as enzyme, IKBKAP as enzyme target). in-gel kinase assay, PMID 12058026
Phosphorylation of MYT1 by MAPK8 (phosphorylation reaction; MAPK8 as enzyme, MYT1 as enzyme target). in-gel kinase assay, PMID 19204086
Phosphorylation of JUN by MAPK8 (phosphorylation; MAPK8 as enzyme, JUN as enzyme target). protein kinase assay, PMID 16291755; in-gel kinase assay, PMID 16007099; gst pull down, PMID 16007099; gst pull down, T cell, T-lymphocyte cell line, PMID 8001819; in-gel kinase assay, PMID 16824735; anti tag coimmunoprecipitation, kidney cell line, PMID 12963725; in-gel kinase assay, kidney cell line, PMID 11809792; in-gel kinase assay, ovary cell line, PMID 8654373; in-gel kinase assay, kidney cell line, PMID 18617513; protein kinase assay, PMID 19527717
RARA physically interacts with MAPK8 (physical interaction). gst pull down, PMID 10383391
SNCA interacts with MAPK8 (physical association). anti bait coimmunoprecipitation, ovary cancer cell line, PMID 12121974; affinity chromatography technology, PMID 12121974
STAT3 physically interacts with MAPK8 (physical interaction). coimmunoprecipitation, erythroleukemia cell line, PMID 15979846; enzymatic study, PMID 10521505
TAB1 physically interacts with MAPK8 (physical interaction). anti tag coimmunoprecipitation, kidney cell line, PMID 11865055
TP53 physically interacts with MAPK8 (physical interaction). coimmunoprecipitation, fibroblast, fibroblast cell line, PMID 10706102; coimmunoprecipitation, epithelial cell, intestinal epithelium, PMID 11108663; pull down, PMID 15538975; enzymatic study, PMID 19651615; enzymatic study, PMID 9724739; two hybrid, PMID 12514174; unspecified method, PMID 15750624
WDR62 interacts with MAPK8 (physical association). anti tag coimmunoprecipitation, epithelial cell, embryonic kidney cell line, PMID 19910486; affinity chromatography technology, PMID 19910486
WWOX physically interacts with MAPK8 (physical interaction). coimmunoprecipitation, monocyte, histiocytic lymphoma cell, PMID 12514174